Pathway: nitrate reduction (assimilation)
Organism: Escherichia coli O157:H7

Class: Nitrogen metabolism

Member: Cytochrome c-552, gene nrfA (Z5669), UniProt P0ABL0, EC 1.7.2.2
  6 Fe(III)-[cytochrome c] + NH4(+) + 2 H2O = 6 Fe(II)-[cytochrome c] + nitrite + 8 H(+) [RHEA:13089]
  Cofactors: Ca(2+), heme c
  Location: Periplasm
  Function: Catalyzes the reduction of nitrite to ammonia, consuming six electrons in the process.
  Evidence for the pathway: by sequence model
